Curated chemical-gene interactions, Comparative Toxicogenomics Database
Organism: Mus musculus

Interactions in context:
- [APOE gene mutant form affects the susceptibility to Folic Acid] which results in decreased abundance of the compound (PMID 17118406)
- PAFAH2 protein affects the metabolism of the compound (PMID 18024956)
- PAFAH2 protein affects the reaction [Carbon Tetrachloride results in increased abundance of the compound] (PMID 18024956)
- 14,15-epoxy-5,8,11-eicosatrienoic acid analog inhibits the reaction [REN2 protein results in increased transport of the compound] (PMID 27428043)
- REN2 protein results in increased transport of the compound (PMID 27428043)
- trandolapril inhibits the reaction [REN2 protein results in increased transport of the compound] (PMID 27428043)
- TBXA2R protein affects the susceptibility to the compound (PMID 22565502)

Effects on cell and tissue processes:
- [Asbestos, Crocidolite results in increased lipid oxidation] which results in increased abundance of the compound, in Macrophages, Peritoneal, Cells, Cultured (PMID 26938529)
- bafilomycin A1 inhibits the reaction [Resveratrol inhibits the reaction [[Streptozocin results in increased lipid oxidation] which results in increased abundance of the compound]], in Heart (PMID 24889822)
- coagulin-L inhibits the reaction [[Lipopolysaccharides results in increased lipid oxidation] which results in increased abundance of the compound], in Plasma (PMID 27568862)
- [Lipopolysaccharides results in increased lipid oxidation] which results in increased abundance of the compound, in Plasma (PMID 27568862)
- Resveratrol inhibits the reaction [[Streptozocin results in increased lipid oxidation] which results in increased abundance of the compound], in Heart (PMID 24889822)
- secoisolariciresinol diglucoside inhibits the reaction [[Asbestos, Crocidolite results in increased lipid oxidation] which results in increased abundance of the compound], in Macrophages, Peritoneal, Cells, Cultured (PMID 26938529)
- [Streptozocin results in increased lipid oxidation] which results in increased abundance of the compound, in Heart (PMID 24889822)
- [[Ascorbic Acid co-treated with ferrous sulfate] results in increased membrane lipid catabolic process] which results in increased abundance of the compound, in Chondrocytes, Cells, Cultured (PMID 23692848)
- CAT protein inhibits the reaction [[[Ascorbic Acid co-treated with ferrous sulfate] results in increased membrane lipid catabolic process] which results in increased abundance of the compound], in Chondrocytes, Cells, Cultured (PMID 23692848)
- Mn(III) 5,10,15,20-tetrakis(N-methylpyridinium-2-yl)porphyrin inhibits the reaction [[[Ascorbic Acid co-treated with ferrous sulfate] results in increased membrane lipid catabolic process] which results in increased abundance of the compound], in Chondrocytes, Cells, Cultured (PMID 23692848)
- the compound affects positive regulation of vasoconstriction, in Ductus Arteriosus (PMID 22565502)
- SQ 29548 inhibits the reaction [the compound affects positive regulation of vasoconstriction], in Ductus Arteriosus (PMID 22565502)
- TBXA2R protein affects the reaction [the compound affects positive regulation of vasoconstriction], in Ductus Arteriosus (PMID 22565502)

Compound: 8-epi-prostaglandin F2alpha (MeSH C075750)
